Relations of Homo sapiens COPG1 in Comparative Toxicogenomics Database, through Pathway Commons
Gene-to-gene relations here were derived automatically, often by joining two papers through a shared chemical. They need not mean that one gene acts on the other.

COPG1 has its expression controlled by FGF2 [PMID 37664457]; INS [PMID 28628672].
COPG1 has its state changed by FLOT1 [PMID 22669515, 25895662]; FLOT2 [PMID 22669515, 25895662]; OGA.
COPG1 is affected by 3-isobutyl-1-methyl-7H-xanthine [PMID 28628672]; 4,4'-sulfonyldiphenol [PMID 34186270]; Bisphenol B [PMID 34186270]; FR900359 [PMID 37730182]; Selenium [PMID 19244175]; Zinc deficiency [PMID 22171008]; benzo[a]pyrene [PMID 20106945, 30157460]; benzo[e]pyrene [PMID 30157460]; bisphenol A [PMID 30903817, 37567409]; bisphenol F [PMID 28628672]; caffeine [PMID 35688186]; cyclosporin A [PMID 20106945, 25562108, 27989131]; dexamethasone [PMID 28628672]; dicrotophos [PMID 28302478]; enzyme inhibitor [PMID 23301498]; indometacin [PMID 28628672]; ivermectin [PMID 32959892]; methapyrilene [PMID 30157460]; perfluorooctanoic acid [PMID 26879310]; silicon dioxide [PMID 25895662]; sodium arsenite [PMID 30528433]; temozolomide [PMID 31758290]; thapsigargin [PMID 22378314, 29453283]; tunicamycin [PMID 22378314, 29453283].